IRF
Organism: Homo sapiens
Source: Lambert2018, binding domain

Members (9):
- IRF1, IRF2, IRF3, IRF4, IRF5, IRF6, IRF7, IRF8, IRF9